Mboat2, membrane bound O-acyltransferase domain containing 2 (Rattus norvegicus)
============================================================

Lipid-related gene in the LIPID MAPS Proteome Database (LMP013369). Gene ID 313997. UniProt Q3T1J2.

Synonyms: Oact2;
Alternate names: membrane-bound O-acyltransferase domain-containing protein 2; O-acyltransferase domain-containing protein 2; O-acyltransferase (membrane bound) domain containing 2;
Map Location: 6q16
EC Number: 2.3.-.-;
Function: Lysophospholipid acyltransferases (LPLATs) catalyze the reacylation step of the phospholipid remodeling pathway also known as the Lands cycle
Pathway: Lipid metabolism; phospholipid metabolism.
Similarity: Belongs to the membrane-bound acyltransferase family
Subcellular Location: Membrane ; Multi-pass membrane protein .
KEGG pathways: Glycerolipid metabolism; Glycerophospholipid metabolism; Metabolic pathways; Triacylglycerol biosynthesis
Reactome pathways: Acyl chain remodelling of PC; Acyl chain remodelling of PE; Glycerophospholipid biosynthesis; Metabolism; Metabolism of lipids and lipoproteins; Phospholipid metabolism
GO function: transferase activity, transferring acyl groups (IEA)
GO process: phospholipid biosynthetic process (IEA)
GO component: integral component of membrane (IEA)
Domains: Membrane bound O-acyl transferase, MBOAT